iAM_Pf480: Butanoate metabolism
Organism: Plasmodium falciparum 3D7
1 reaction and 1 gene.
The model file names no subsystems; reactions are grouped by the subsystem or pathway that their identifiers have in BiGG, VMH, KEGG or MetaCyc, so a group may be only a fragment of its pathway.

1. HCO3 equilibration reaction, EC 4.2.1.1
   CO2 + H2O <=> H+ + Bicarbonate  (cytosol)
   Genes: CA [PF3D7_1140000]